HOXA4 (Homo sapiens): relations recorded in Comparative Toxicogenomics Database
Pathway Commons computed the links between genes from records about chemicals. Many just mean that two genes share a chemical or a treatment in the cited papers.

HOXA4 is affected by CGP 52608 [PMID 28238834]; FR900359 [PMID 37730182]; aflatoxin B1 [PMID 27153756]; all-trans-retinoic acid [PMID 16604517, 16788091, 17185360, 21934132]; amosite asbestos [PMID 29626692]; benzo[a]pyrene [PMID 27901495]; carmustine [PMID 15980968]; copper(II) sulfate [PMID 19549813]; crocidolite asbestos [PMID 29626692]; cyclosporin A [PMID 25562108]; fonofos [PMID 22847954]; hydrogen peroxide [PMID 20044591]; parathion [PMID 22847954]; quercetin [PMID 21632981]; terbufos [PMID 22847954]; triclosan [PMID 30510588].
HOXA4 is in a complex with RORA.